A drug

Properties
  Formula: C14H16N4O3. 2Cl
  Exact mass: 358.0599
  Mol weight: 359.20

Efficacy
  Antidote (organicphosphorus compound), Acetylcholinesterase (AChE) reactivator

Targets
  ACHE

The drug described above: Obidoxime chloride (USAN)
KEGG drug D05215

Classification
  Anatomical Therapeutic Chemical (ATC) classification > V VARIOUS > V03 ALL OTHER THERAPEUTIC PRODUCTS > V03A ALL OTHER THERAPEUTIC PRODUCTS > V03AB Antidotes > V03AB13 Obidoxime
  Target-based classification of drugs > Enzymes > Hydrolases (EC3) > Carboxylic-ester hydrolases > ACHE

Comment
  ATC code: V03AB13

Cross-references
  CAS: 114-90-9
  PubChem: 47206934
  LigandBox: D05215
  J-GLOBAL: J346.504G
